Caption: A model for the PI5P-mediated regulation of Vav1 downstream signaling. Upon the SH2-mediated activation of Vav1 by upstream tyrosine kinases, the active Vav1 molecules become stably associated with areas of the plasma membrane enriched in PI5P and, possibly, other mono-PIs. This favors both the optimal signaling output and the diversification activities of active Vav1 proteins, as the mono-PI-mediated regulation impacts more significantly in the levels of stimulation of the NFAT pathway. Specific icons used in the figure are explained in the blue inset. Other abbreviations have been described in the main text.
Paper: Phosphatidylinositol Monophosphates Regulate Optimal Vav1 Signaling Output. Sonia Rodríguez-Fdez, et al. Cells. 2019 Dec;8(12):1649. PMC6952945, F8
Pathway figure: A model for the PI5P-mediated regulation of Vav1 downstream signaling
